SETD2 (SET domain containing 2)
Signalling relations curated in SPIKE. Organism: Homo sapiens.

- Downstream: SETD2 activates (+) H3 by methylation, acting on H3C7 [Allis 2007, PMID 18022353]
- Downstream: SETD2 activates (+) the regulation of H3K36-met by H3K36-unmet by methylation, acting on H3K36-unmet [Shi 2007, PMID 17909537]
- Interacts with: POLR2A (IP) [PMID 12381723]; ATXN1 (Y2H) [PMID 16713569]; CIC (Y2H) [PMID 16713569]